Pathway figure: Routes of KYNA formation
Paper: Alternative kynurenic acid synthesis routes studied in the rat cerebellum. Tonali Blanco Ayala, et al. Front Cell Neurosci. 2015;9:178. PMC4435238, Figure 6

Caption: Routes of KYNA formation. The canonical pathway is initiated by the oxidative degradation of tryptophan to L-KYN and the subsequent irreversible transamination of L-KYN to KYNA. Alternative routes to KYNA involve interactions between tryptophan, L-KYN and D-KYN, respectively, and ROS. Moreover, DAAO can convert D-KYN to KYNA. Fluctuations in KYNA levels can alter glutamatergic, dopaminergic, GABAergic and cholinergic neurotransmission, and may thus be causally involved in cognitive impairments in aging and major brain diseases.
